Koduru2022 - Lactococcus lactis subsp. lactis IL1403 (BioModels MODEL2210190010): Lysine biosynthesis
Organism: Lactococcus lactis
19 reactions and 12 genes.

1. succinyl-diaminopimelate desuccinylase (SDPDS), EC 3.5.1.18
   H2O + N-Succinyl-LL-2,6-diaminoheptanedioate <=> LL-2,6-Diaminoheptanedioate + Succinate  (cytoplasm)
   Genes: COBRAProtein40 [L80177] or COBRAProtein27 [L0115]

2. diaminopimelate epimerase (DAPE), EC 5.1.1.7
   LL-2,6-Diaminoheptanedioate <=> meso-2,6-Diaminoheptanedioate  (cytoplasm)

3. diaminopimelate decarboxylase (DAPDC), EC 4.1.1.20
   meso-2,6-Diaminoheptanedioate + H => CO2 + L_Lysine  (cytoplasm)
   Genes: COBRAProtein166 [L0121]

4. UDP N acetylmuramoyl L alanyl D glutamyl meso 2 6 diaminopimelate synthetase (UAAGDS), EC 6.3.2.13
   meso-2,6-Diaminoheptanedioate + ATP + UDP N acetylmuramoyl L alanyl D glutamate => ADP + H + Phosphate + UDP N acetylmuramoyl L alanyl D gamma glutamyl meso 2 6 diaminopimelate  (cytoplasm)
   Genes: COBRAProtein517 [L53929]

5. N6 Acetyl LL 2 6 diaminoheptanedioate amidohydrolase (ADMHAH)
   H2O + N6-Acetyl-LL-2,6-diaminoheptanedioate <=> LL-2,6-Diaminoheptanedioate + Acetate  (cytoplasm)
   Genes: COBRAProtein40 [L80177]

6. acetyl diaminopimelate deacetylase (ADPDS), EC 3.5.1.47
   N6 Acetyl LL 2 6 diaminoheptanedioate + H2O + H => LL-2,6-Diaminoheptanedioate + Acetate  (cytoplasm)
   Genes: COBRAProtein40 [L80177] or COBRAProtein27 [L0115]

7. acetyldiaminopimelate transaminase (ADPTA), EC 1.7.1.7
   2_Oxoglutarate + N6 Acetyl LL 2 6 diaminoheptanedioate + H <=> N Acetyl L 2 amino 6 oxopimelate + L_Glutamate  (cytoplasm)

8. apolipoprotein N acyl transferase (APAT), EC 2.3.1.89
   Acetyl_CoA + H2O + 2 3 4 5 Tetrahydrodipicolinate <=> N Acetyl L 2 amino 6 oxopimelate + Coenzyme_A  (cytoplasm)
   Genes: COBRAProtein75 [L79267]

9. Acetyl CoA L 2 3 4 5 tetrahydrodipicolinate N2 acetyltransferase (THPAT), EC 2.3.1.89
   Acetyl_CoA + H2O + 2 3 4 5 Tetrahydrodipicolinate <=> Coenzyme_A + N-Acetyl-L-2-amino-6-oxopimelate  (cytoplasm)
   Genes: COBRAProtein75 [L79267]

10. E N-acetyl-L,L-diaminopimelate aminotransferase (ADAPAT), EC 2.6.1.-
   2_Oxoglutarate + N6-Acetyl-LL-2,6-diaminoheptanedioate <=> L_Glutamate + N-Acetyl-L-2-amino-6-oxopimelate  (cytoplasm)
   Genes: COBRAProtein61 [L56488]

11. succinyldiaminopimelate transaminase (SDPTA), EC 2.6.1.17
   2_Oxoglutarate + N-Succinyl-LL-2,6-diaminoheptanedioate <=> L_Glutamate + N Succinyl 2 L amino 6 oxoheptanedioate  (cytoplasm)
   Genes: COBRAProtein29 [L0106]

12. aspartate kinase (ASPK), EC 2.7.2.4
   L_Aspartate + ATP <=> 4 Phospho L aspartate + ADP  (cytoplasm)
   Genes: COBRAProtein96 [L0097]

13. aspartate semialdehyde dehydrogenase (ASAD), EC 1.2.1.11
   L Aspartate 4 semialdehyde + NADP+ + Phosphate <=> 4 Phospho L aspartate + H + Nicotinamide adenine dinucleotide phosphate reduced  (cytoplasm)
   Genes: COBRAProtein85 [L66199]

14. 2,3,4,5-Tetrahydrodipicolinate:NAD+ oxidoreductase (DHDPRx), EC 1.17.1.8
   2 3 Dihydrodipicolinate + H + Nicotinamide adenine dinucleotide reduced <=> NAD+ + 2 3 4 5 Tetrahydrodipicolinate  (cytoplasm)
   Genes: COBRAProtein174 [L0094]

15. tetrahydropicolinate succinylase (THDPS), EC 2.3.1.117
   H2O + Succinyl_CoA + 2 3 4 5 Tetrahydrodipicolinate => Coenzyme_A + N Succinyl 2 L amino 6 oxoheptanedioate  (cytoplasm)
   Genes: COBRAProtein75 [L79267]

16. dihydrodipicolinate reductase NADPH (DHDPRy), EC 1.3.1.26
   2 3 Dihydrodipicolinate + H + Nicotinamide adenine dinucleotide phosphate reduced => NADP+ + 2 3 4 5 Tetrahydrodipicolinate  (cytoplasm)
   Genes: COBRAProtein174 [L0094]

17. dihydrodipicolinate synthase (DHDPS), EC 4.2.1.52
   L Aspartate 4 semialdehyde + Pyruvate => 2 3 Dihydrodipicolinate + 2 H2O + H  (cytoplasm)
   Genes: COBRAProtein175 [L0093]

18. homoserine dehydrogenase NADPH (HSDy), EC 1.1.1.3
   L_Homoserine + NADP+ <=> L Aspartate 4 semialdehyde + H + Nicotinamide adenine dinucleotide phosphate reduced  (cytoplasm)
   Genes: COBRAProtein306 [L0090]

19. homoserine dehydrogenase (NADH) (HSDx), EC 1.1.1.3
   L Aspartate 4 semialdehyde + H + Nicotinamide adenine dinucleotide reduced => L_Homoserine + NAD+  (cytoplasm)
   Genes: COBRAProtein306 [L0090]